C55-P-GlcNAc (cpd35544) in ModelSEED biochemistry

formula C63H103NO9P, charge -1, mass 1049.482; SMILES CC(=O)N[C@H]1[C@@H](OP(=O)([O-])OC/C=C(/C)CC/C=C(/C)CC/C=C(/C)CC/C=C(/C)CC/C=C(/C)CC/C=C(/C)CC/C=C(/C)CC/C=C(/C)CC/C=C(\C)CC/C=C(\C)CCC=C(C)C)O[C@H](CO)[C@@H](O)[C@@H]1O; InChIKey KHLLRRYDIOHZKU-JXCMATCVSA-M

Synonyms: N-acetyl-D-glucosaminylphospho-undecaprenol; N-acetyl-D-glucosaminylphosphoundecaprenol; N-acetyl-glucosaminyl-phosphorylundecaprenol; GlcNAc-P-lipid; GlcNAc-phosphorylundecaprenol; N-acetyl-alpha-D-glucosaminyl-phospho-ditrans,octacis-undecaprenol; ditrans,polycis-undecaprenyl-N-acetyl-D-glucosaminyl phosphate; prenyl-P-GlcNAc

MetaCyc CPD-19317

Formed in:
- C55-P-GlcNAc [inside] <=> C55-P-GlcNAc [outside] (rxn46287)
- UDP-N-acetylglucosamine + di-trans,poly-cis-Undecaprenyl phosphate <=> UDP + C55-P-GlcNAc (rxn47336)
Consumed in:
- C55-P-GlcNAc + Gro-P-n-Gro-P-Glc2-DAG <=> H+ + di-trans,poly-cis-Undecaprenyl phosphate (rxn41477)